The Hippo Pathway in Breast Cancer Carcinogenesis, Prognosis, and Treatment: A Systematic Review
The Role of the Hippo Pathway in Breast Cancer Carcinogenesis, Prognosis, and Treatment: A Systematic Review. Anastasios Kyriazoglou, et al. Breast Care (Basel). 2021 Feb;16(1):6-15. PMC7923925, F1

Schematic presentation of the Hippo pathway and its molecular elements in the cell.

Text mining of the figure suggests these Homo sapiens genes: CDH1, AJUBA, NF2, MARK1, TEAD2, TEAD1, TEAD3, TEAD4, CCND1, AXL, GLI2, MYC
